ethofenprox
Nilaparvata lugens, Comparative Toxicogenomics Database, MeSH C076840

Ethofenprox results in increased expression of mRNA:
- ABCC3, ABCD3, ABCG4, ABCG8 (PMID 32370222)

Effects on cell and tissue processes:
- [clothianidin results in decreased response to insecticide] which results in decreased susceptibility to ethofenprox, in Body Regions (PMID 30765055)
- [nitenpyram results in decreased response to insecticide] which results in decreased susceptibility to ethofenprox (PMID 31153474)
